# Outer nuclear layer
Organism: Homo sapiens
Source: UniProt tissue, tissue

Members (4):
1. CLCC1, EFEMP1, GUCY2F, ZNF408